Reaction: 2-methylpropanoyl-CoA (MNXM1104531) + glycine (MNXM29) = N-isobutyrylglycine (MNXM57844) + CoA (MNXM727276)
Mass and charge balanced.
Compounds:
- 2-methylpropanoyl-CoA (MNXM1104531; chebi:57338), C25H38N7O17P3S, charge -4, SMILES CC(C)C(=O)SCCNC(=O)CCNC(=O)[C@H](O)C(C)(C)COP(=O)([O-])OP(=O)([O-])OC[C@H]1O[C@@H](N2C=NC3=C2N=CN=C3N)[C@H](O)[C@@H]1OP(=O)([O-])[O-]
- glycine (MNXM29; chebi:57305), C2H5NO2, charge 0, SMILES [NH3+]CC(=O)[O-]
- N-isobutyrylglycine (MNXM57844; chebi:70979), C6H11NO3, charge 0, SMILES CC(C)C(=O)NCC(=O)O
- CoA (MNXM727276; chebi:57287), C21H32N7O16P3S, charge -4, SMILES CC(C)(COP(=O)([O-])OP(=O)([O-])OC[C@H]1O[C@@H](N2C=NC3=C2N=CN=C3N)[C@H](O)[C@@H]1OP(=O)([O-])[O-])[C@@H](O)C(=O)NCCC(=O)NCCS

The same reaction in each source database:
- BiGG: Coenzyme A + H+ + Isobutyrylglycine = Glycine + Isobutyryl-CoA
- VMH: isobutyryl-CoA(4-) + Glycine => h + Coenzyme A + isobutyrylglycine

Names: Glycine N-Acyltransferase

Source identifiers: BiGG RE2429M, VMH RE2429M
MetaNetX MNXR103672
